Organism: Homo sapiens

Ligands in cell-cell communication lists:
LAMA2 (Laminin subunit alpha-2): listed by Baccin 2019 (via LIANA), CellTalkDB, Cellinker (via LIANA), ConnectomeDB2025, EMBRACE (via LIANA), LIANA consensus, LRdb, NicheNet v1, NicheNet v2, OmniPath ligrecextra, Ramilowski 2015, Raredon 2019, connectomeDB2020, iTALK; secreted ligand; literature supported; stimulation; Laminins; PMID 2970671, 11054877
LAMA1 (Laminin subunit alpha-1): listed by Baccin 2019 (via LIANA), CellTalkDB, Cellinker (via LIANA), ConnectomeDB2025, EMBRACE (via LIANA), LIANA consensus, LRdb, NicheNet v1, NicheNet v2, OmniPath ligrecextra, Ramilowski 2015, connectomeDB2020, iTALK; secreted ligand; literature supported; stimulation; PMID 2970671
LAMB2 (Laminin subunit beta-2): listed by Baccin 2019 (via LIANA), CellTalkDB, ConnectomeDB2025, EMBRACE (via LIANA), LIANA consensus, LRdb, NicheNet v1, NicheNet v2, OmniPath ligrecextra, Ramilowski 2015, connectomeDB2020, iTALK; secreted ligand; literature supported; stimulation; PMID 2970671
PRND (Prion-like protein doppel): listed by Baccin 2019 (via LIANA), CellTalkDB, Cellinker (via LIANA), ConnectomeDB2025, LIANA consensus, LRdb, NicheNet v1, NicheNet v2, OmniPath ligrecextra, Ramilowski 2015, connectomeDB2020, iTALK; secreted ligand; inferred from the human pair; literature supported; stimulation; PMID 26198319, 32196115, 15246873
DUSP18 (Dual specificity protein phosphatase 18): listed by HPMR (via LIANA), LRdb, NicheNet v1, NicheNet v2, OmniPath ligrecextra, iTALK; stimulation; PMID 2970671
APP (Amyloid-beta precursor protein): listed by CellTalkDB, ConnectomeDB2025; PMID 24990253
CALM1 (Calmodulin-1): listed by NicheNet v1; predicted
FN1 (Fibronectin): listed by NicheNet v1; predicted
ITGA4 (Integrin alpha-4): listed by NicheNet v1; predicted
PROS1 (Vitamin K-dependent protein S): listed by NicheNet v1; predicted
RPS19 (Small ribosomal subunit protein eS19): listed by NicheNet v1; predicted
VCAM1 (Vascular cell adhesion protein 1): listed by NicheNet v1; predicted
YARS: listed by NicheNet v1; predicted

Receptor: RPSA
Protein name: Small ribosomal subunit protein uS2